Glycan: (Fuc)2 (Gal)2 (Glc)1 (GlcNAc)1
KEGG glycan G06054

[Properties]
- Mass: 999.9
- Composition: (Fuc)2 (Gal)2 (Glc)1 (GlcNAc)1

[Cross-references]
- CCSD:
- GlyTouCan: G07535JX
- JCGGDB: JCGG-STR012136
